MNXR202040: reaction in the MetaNetX namespace

Reaction: UDP + delphinidin 3-O-beta-D-galactoside + H(+) = UDP-alpha-D-galactose + delphinidin
Mass and charge balanced.

The same reaction in each source database:
- Rhea 74119: delphinidin + UDP-alpha-D-galactose = delphinidin 3-O-beta-D-galactoside + UDP + H(+)
